Organism: Homo sapiens
Category: Metabolite Pathway / Drug Action

## Summary
Raltegravir is an antiretroviral agent used for the treatment of HIV infections in conjunction with other antiretrovirals. Raltegravir is transported into the infected cell then transported into the nucleus via importin nuclear transporter.The viral RNA is injected into the cell then transcribed into viral DNA via reverse transcriptase. It is then transported into the nucleus where it is integrated into the host DNA. Raltegravir inhibits HIV integrase which prevents the viral DNA from being integrated into the host DNA. This prevents viral replication and further progression of the virus.

## Proteins
5'-nucleotidase (NT5E, P21589); Importin subunit alpha-2 (KPNA2, P52292); Solute carrier family 22 member 6 (SLC22A6, Q4U2R8)

## Genes in the diagram
KPNB1

## Compounds and other labels in the diagram
Inhibition

## References
PMID 23836466, PMID 23664333, PMID 16863445, PMID 17019786, PMID 17096488, PMID 17133211, PMID 17569171, PMID 18321239, PMID 18095922, PMID 16188882, PMID 7754385, PMID 11735022, PMID 7615630, PMID 7627554, PMID 14702039, PMID 15644426, PMID 17502342, PMID 15914676

Pathway: Raltegravir Action Pathway (SMP0125911, PW127483)